Uranyl Nitrate
Homo sapiens, Comparative Toxicogenomics Database, MeSH D014502

Uranyl Nitrate results in increased expression of mRNA:
- APEX1, BAX, NEIL1, OGG1, SOD1, SOD2 (PMID 26362510)

Uranyl Nitrate affects the expression of mRNA:
- BID, CAT, HMOX1, NFE2L2 (PMID 26362510)

Effects on cell and tissue processes:
- Uranyl Nitrate results in increased peptidase activator activity involved in apoptotic process, in Hep G2 Cells (PMID 26362510)
- Uranyl Nitrate results in increased positive regulation of superoxide anion generation, in Hep G2 Cells (PMID 26362510)
